ribitol (Homo sapiens): relations recorded in Recon X
Pathway Commons derived these pairs by rule from the database's reactions. Any PMIDs belong to those reactions, and may not test the pair.

ribitol is produced from D-ribose [PMID 15234337].
ribitol is used to produce D-ribose [PMID 15234337].